In oral lichen planus etiopathogenesis, cytotoxic T lymphocytes (CD8+) undergo subepithelial clonal expansion at the intralesional inflammatory site
Oral Lichen Planus and Systemic Diseases. G.P. Garlet, et al. J Dent Res. 2026 Jan;105(1). PMC12701911, F4

In oral lichen planus etiopathogenesis, cytotoxic T lymphocytes (CD8+) undergo subepithelial clonal expansion at the intralesional inflammatory site. In turn, these lymphocytes may overexpress RANTES and other cytokines, resulting in mast cell upregulation. Among their different roles, mast cells release tumor necrosis factor–α (TNF-α) to mediate the extravasation of T lymphocytes from the blood vessels toward the inflammatory lesional site. This step also increases the amount of T lymphocytes accumulated in the superficial dermis with a bandlike appearance. On the other hand, the upregulated mast cells can also migrate to the subepithelial lymphocyte infiltrate site (the migration of the mast cell is graphically represented by an intermittent line), where they experience a process of intralesional degranulation and the release of the protease chymase, which triggers the degradation of the basement membrane (represented by scissors for illustrative purposes), resulting in a key event for the development of the phenomenon of lymphocyte intraepithelial migration (exocytosis). The intraepithelial location of CD8+ T cells enables the development of cytotoxicity not only on keratinocytes in the basal layer but also on keratinocytes located in the thickness of the epithelium (the intraepithelial CD8+ T-cell migration is graphically represented by the dotted line). Simultaneously, antigen presenting cells (i.e., Langerhans cells) activate CD4+ T cells through the overexpression of cytokines, such as interleukin-12 (IL-12), among others. This in turn promotes the activation of CD8+ T cells through a cytokine-mediated molecular signaling pathway by CD4+ T cells. In summary, all of these mechanisms promote and culminate in the cytotoxic aggression of CD8+ T cells, through the secretion of molecules such as TNF-α, granzyme-B, or matrix metalloproteinase–9 (MMP-9), targeted to the basal and parabasal layers of the epithelium, leading to the development of apoptotic phenomena in keratinocytes (apoptotic or Civatte bodies)

Candidate Homo sapiens genes, from OCR of the figure and alias matching: CD8A, CD8B, CCL5, SPACA9, SPG21, TNF, MMP9, CD4
